MNXR122220: RXN-8282.c

Reaction: raffinose + D-galactosylononitol = stachyose + 1D-4-O-methyl-myo-inositol
Mass and charge balanced.
Compounds:
- raffinose (MNXM1108339; chebi:16634), C18H32O16, charge 0, SMILES OC[C@H]1O[C@H](OC[C@H]2O[C@H](O[C@]3(CO)O[C@H](CO)[C@@H](O)[C@@H]3O)[C@H](O)[C@@H](O)[C@@H]2O)[C@H](O)[C@@H](O)[C@H]1O
- D-galactosylononitol (MNXM7240; metacycM:CPD-8058), C13H24O11, charge 0, SMILES CO[C@H]1[C@H](O)[C@@H](O)[C@@H](O)[C@@H](O)[C@@H]1O[C@H]1O[C@H](CO)[C@H](O)[C@H](O)[C@H]1O
- stachyose (MNXM729340; chebi:17164), C24H42O21, charge 0, SMILES OC[C@H]1O[C@H](OC[C@H]2O[C@H](OC[C@H]3O[C@H](O[C@]4(CO)O[C@H](CO)[C@@H](O)[C@@H]4O)[C@H](O)[C@@H](O)[C@@H]3O)[C@H](O)[C@@H](O)[C@H]2O)[C@H](O)[C@@H](O)[C@H]1O
- 1D-4-O-methyl-myo-inositol (MNXM733521; chebi:18266), C7H14O6, charge 0, SMILES CO[C@H]1[C@H](O)[C@@H](O)[C@H](O)[C@H](O)[C@@H]1O
EC numbers: 2.4.1; 2.4.1.-

The same reaction in each source database:
- MetaCyc RXN-8282: raffinose + D-galactosylononitol = stachyose + D-ononitol
- ModelSEED rxn24748 (RXN-8282.c): Melitose + D-galactosylononitol = Stachyose + 4-O-Methyl-myo-inositol
